TPX2
Type: protein
Organism: Homo sapiens
Identifier: Q9ULW0
Protein name: Targeting protein for Xklp2

Targets:
1. TPX2 up-regulates the activity of CLASP1 by binding; regulator modified by phosphorylation:Ser121;Ser125. PMID 26240182
2. TPX2 down-regulates the activity of KIF11 by binding. PMID 26018074